MNXR196133: reaction in the MetaNetX namespace

Reaction: acetyl-CoA (MNXM1104266) + 2-oxoadipate (MNXM263) + H2O (WATER) = dihomocitrate (MNXM1369582) + H(+) (MNXM1) + CoA (MNXM727276)
Mass and charge balanced.
EC numbers: 2.3.3

The same reaction in each source database:
- MetaCyc R211-RXN: 2-oxoadipate + acetyl-CoA + H2O => dihomocitrate + coenzyme A + H+
